A KEGG ortholog group

Diseases
* Spastic paraplegia-psychomotor retardation-seizures syndrome (H02293)

Functional classification
* KEGG Orthology (KO) > Brite Hierarchies > Protein families: genetic information processing > Ubiquitin system
* Enzymes > 2. Transferases > 2.3  Acyltransferases > 2.3.2  Aminoacyltransferases > 2.3.2.26  HECT-type E3 ubiquitin transferase
* Ubiquitin system > Ubiquitin ligases (E3) > HECT type E3

This ortholog is E3 ubiquitin-protein ligase HACE1.
KEGG ortholog K12166
Symbol: HACE1
EC: 2.3.2.26

Genes in model organisms
* Homo sapiens (human): HACE1
* Mus musculus (house mouse): Hace1
* Rattus norvegicus (rat): Hace1
* Danio rerio (zebrafish): hace1

References
* Tang D et al. The ubiquitin ligase HACE1 regulates Golgi membrane dynamics during the cell cycle. Nat Commun 2:501 (2011) doi:10.1038/ncomms1509
